Gallate (anaerobic): biotransformation pathway (enviPath, EAWAG-BBD)

University of Minnesota, and John Haddock, Southern Illinois University. Gallate is used in photographic ink, dyeing, paper manufacture, and engraving and lithography. The toxicological properties of gallate have not been fully investigated. It may cause eye, skin, respiratory and digestive tract irritation. Polyphenolic compounds such as gallate, pyrogallol, and 1,2,4-trihydroxybenzene are stabilized by resonance and meta-substituted hydroxyl groups. Natural sources of theses compounds include plant flavonoids, tannins and lignin. Biodegradation occurs by aerobic pathways and anaerobic pathways in the absence of terminal electron acceptors. The initial step in the anaerobic gallate pathway used by Eubacterium oxidoreducens G41 is the decarboxylation of the ring ([http://www.ncbi.nlm.nih.gov/pubmed/87194560|Krumholz et al., 1987]). Acetate, butyrate and carbon dioxide are end products of gallate fermentation. Oxidation of formate or hydrogen is required for growth on gallate to provide electrons for reduction of the ring prior to ring cleavage ([http://www.ncbi.nlm.nih.gov/pubmed/2925649|Haddock and Ferry, 1989]). Pelobacter acidigallici degrades gallate anaerobically, but produces only acetate ([http://www.ncbi.nlm.nih.gov/pubmed/2298693|Brune et al., 1990]). The reaction that transforms 3-hydroxy-5-oxohexanoate to 3-hydroxy-5-oxohexanoyl-CoA is proposed and still not well understood. This page shows only anaerobic pathway of gallate. The aerobic degradation of gallate is documented elsewhere in EAWAG-BBD.